MNXR130480: reaction in the MetaNetX namespace

Reaction: Receptor JAK complex (MNXM165108) = JAK-1 (MNXM168043) + R (MNXM6415)
Not balanced or not checked.

The same reaction in each source database:
- SABIO-RK 11402: Ciliary neurotrophic factor receptor alpha + JAK-1 = Receptor JAK complex
